One subsystem of OptFlux repository model iVS941, a genome-scale metabolic model of Methanosarcina acetivorans C2A: 2 reactions and 2 genes.
The model file names no subsystems; reactions are grouped by the subsystem or pathway that their identifiers have in BiGG, VMH, KEGG or MetaCyc, so a group may be only a fragment of its pathway.

- 2 oxoheptanedioic acid <=> Succinic semialdehyde + Pyruvate in the cytosol. 4 hydroxy 2 oxo heptandioate succinate semialdehyde lyase, encoded by MA_RS24045 [MA4608].
- 5 Carboxy 2 oxohept 3 enedioate <=> 2 Oxohept 3 enedioate + CO2 in the cytosol. 5 Oxopent 3 ene 1 2 5 tricarboxylate carboxy lyase, encoded by MA_RS03070 [MA0585].

Subsystem: 4-hydroxyphenylacetate degradation